Organism: Shewanella piezotolerans (strain WP3 / JCM 13877)

Sub-pathway: NAD(+) from deamido-NAD(+) (ammonia route)
Step 1 of 1: NH(3)-dependent NAD(+) synthetase, gene nadE (swp_2264), UniProt B8CNP2, EC 6.3.1.5
  deamido-NAD(+) + NH4(+) + ATP = AMP + diphosphate + NAD(+) + H(+) [RHEA:21188]
  Evidence for the pathway: by sequence model

Pathway: NAD(+) biosynthesis (cofactor biosynthesis) in Shewanella piezotolerans (strain WP3 / JCM 13877).
